# mRNA transport
Organism: Homo sapiens
Source: UniProt keyword, keyword

Members (111):
1. 113, AAAS, AGFG1, AHCTF1, ALYREF, BICD2, CASC3, CETN2, CETN3, CHTOP, DDX25, DDX39B, DHX9, EIF4A3, EIF4E, ENY2, ERVK-16, ERVK-19, ERVK-21, ERVK-25, ERVK-6, ERVK-8, ERVK-9, FMR1, FYTTD1, G3BP2, GLE1, HERV-K104, HERVK, HNRNPA1, HNRNPA1L2, HNRNPA2B1, HSF1, IGF2BP1, IGF2BP2, IGF2BP3, IWS1, KHSRP, LRPPRC, LUZP4, MAGOH, MAGOHB, MCM3AP, MVP, MX2, NCBP1, NCBP2, NCBP3, NDC1, NPIPA1
2. NUP107, NUP133, NUP153, NUP155, NUP160, NUP188, NUP205, NUP210, NUP214, NUP35, NUP37, NUP42, NUP43, NUP50, NUP54, NUP58, NUP62, NUP85, NUP88, NUP93, NUP98, NUTF2, NXF1, NXF2B, NXF3, NXF5, NXT2, PARP11, PCID2, POLDIP3, POM121, POM121B, POM121C, QKI, RANBP17, RANBP2, RBM33, RBM8A, SARNP, SEC13, SEH1L, SENP2, SRSF1, SRSF3, SRSF7, SUPT6H, THOC1, THOC2, THOC3, THOC5
3. THOC6, THOC7, TNKS, TPR, UPF3A, UPF3B, XPO1, ZC3H11A, ZC3H3, ZFP36, ZFP36L1